3-Dehydro-D-glucose 6-phosphate (cpd31268) in ModelSEED biochemistry

formula C6H9O9P, charge -2, mass 258.0141; SMILES O=C1[C@@H](O)C(O)O[C@H](COP(=O)([O-])[O-])[C@H]1O; InChIKey XTCSSQUVVLDALS-KCLVSGOISA-L

Synonyms: 3-dehydro-D-glucose 6P; 3-keto-D-glucose-6-phosphate(2-); 3-oxo-D-glucose 6-P; 3-oxo-D-glucose 6-phosphate; 3-oxo-D-glucose-6-phosphate; 6-O-phosphonato-D-ribo-hexopyranos-3-ulose

KEGG C20668; MetaCyc 3-oxo-D-glucose-6-phosphate; ChEBI 75052

Formed in:
- NAD + D-glucose-6-phosphate <=> NADH + H+ + 3-Dehydro-D-glucose 6-phosphate (rxn40297, EC 1.1.1.361)
- 2-Oxoglutarate + Kanosamine 6-phosphate <=> L-Glutamate + 3-Dehydro-D-glucose 6-phosphate (rxn40438, EC 2.6.1.104)